One carbon pool by folate in Gloeocapsopsis dulcis
Subsystem of Moore2023 - Gloeocapsopsis dulcis model  (BioModels MODEL2303050001), a genome-scale metabolic model of Gloeocapsopsis dulcis. It holds 15 reactions.
The model assigns no subsystems; reactions are grouped by the KEGG pathway of their KEGG reaction, so a group may be only a fragment of its pathway.

1. 5-methyltetrahydrofolate:NADP+ oxidoreductase (rxn00910_c0), EC 1.5.1.20
   NADP + 5-Methyltetrahydrofolate ⇌ NADPH + H+ + 5-10-Methylenetetrahydrofolate  (cytosol)

2. 5,10-methylenetetrahydrofolate:NADP+ oxidoreductase (rxn00907_c0), EC 1.5.1.5
   NADP + 5-10-Methylenetetrahydrofolate ⇌ NADPH + 5-10-Methenyltetrahydrofolate  (cytosol)

3. S-Aminomethyldihydrolipoylprotein:(6S)-tetrahydrofolate aminomethyltransferase (ammonia-forming) (rxn01652_c0), EC 2.1.2.10
   H2O + 5-10-Methenyltetrahydrofolate ⇌ H+ + 5-Formyltetrahydrofolate  (cytosol)

4. 5-Formyltetrahydrofolate cyclo-ligase (ADP-forming) (rxn01653_c0), EC 6.3.3.2
   ATP + 5-Formyltetrahydrofolate → ADP + Phosphate + 5-10-Methenyltetrahydrofolate  (cytosol)

5. 5,10-Methenyltetrahydrofolate 5-hydrolase(decyclizing) (rxn01211_c0), EC 3.5.4.9
   H2O + 5-10-Methenyltetrahydrofolate ⇌ H+ + 10-Formyltetrahydrofolate  (cytosol)

6. 10-Formyltetrahydrofolate:5'-phosphoribosyl-5-amino-4-imidazolecarboxamide formyltransferase (rxn03137_c0), EC 2.1.2.3
   10-Formyltetrahydrofolate + AICAR ⇌ Tetrahydrofolate + FAICAR  (cytosol)

7. 5,6,7,8-Tetrahydrofolate:NADP+ oxidoreductase (rxn00686_c0), EC 1.5.1.3
   NADP + Tetrahydrofolate ⇌ NADPH + H+ + Dihydrofolate  (cytosol)

8. Dihydrofolate:NADP+ oxidoreductase (rxn01602_c0), EC 1.5.1.3
   NADP + Dihydrofolate ⇌ NADPH + H+ + Folate  (cytosol)

9. 10-Formyltetrahydrofolate:5'-phosphoribosylglycinamide formyltransferase (rxn03004_c0), EC 2.1.2.2
   10-Formyltetrahydrofolate + GAR ⇌ H+ + Tetrahydrofolate + N-Formyl-GAR  (cytosol)

10. 5,10-Methylenetetrahydrofolate:glycine hydroxymethyltransferase (rxn00692_c0), EC 2.1.2.1
   H2O + Glycine + 5-10-Methylenetetrahydrofolate ⇌ L-Serine + Tetrahydrofolate  (cytosol)

11. rxn03005 (rxn03005_c0), EC 2.1.2.2
   2 H+ + Tetrahydrofolate + N-Formyl-GAR ⇌ H2O + 5-10-Methenyltetrahydrofolate + GAR  (cytosol)

12. S-aminomethyldihydrolipoylprotein:(6S)-tetrahydrofolate aminomethyltransferase (ammonia-forming) (rxn06600_c0), EC 2.1.2.10
   Tetrahydrofolate + S-Aminomethyldihydrolipoylprotein → NH3 + 5-10-Methylenetetrahydrofolate + Dihydrolipolprotein  (cytosol)

13. 5,10-Methylenetetrahydrofolate:dUMP C-methyltransferase (rxn01520_c0), EC 2.1.1.45
   5-10-Methylenetetrahydrofolate + dUMP → dTMP + Dihydrofolate  (cytosol)

14. 5-Methyltetrahydrofolate:L-homocysteine S-methyltransferase (rxn00693_c0), EC 2.1.1.13
   Homocysteine + 5-Methyltetrahydrofolate ⇌ L-Methionine + Tetrahydrofolate  (cytosol)

15. 10-Formyltetrahydrofolate amidohydrolase (rxn00691_c0), EC 3.5.1.10
   H2O + 10-Formyltetrahydrofolate → Formate + H+ + Tetrahydrofolate  (cytosol)